Automatic matches of the figure's words to Homo sapiens gene names (unchecked): EGFR, PTEN, BRAF, MTOR

Caption: Simplified overview of EGFR pathway, with numbers of studies included per EGFR pathway inhibitor target. Important note: Several studies investigated more than one inhibitor; the total number of studies depicted in this figure exceeds the total number of inclusions. EGFR can be bound by natural ligands such as EGF, leading to dimerization of two EGFR monomers and subsequent activation of the intracellular tyrosine kinase domain of EGFR. This results in activation of the downstream signalling cascade via PI3K/AKT/mTOR or KRAS/BRAF/MEK/ERK, signalling resulting in cellular processes such as cell proliferation or differentiation. Illustration made with BioRender®
Paper: Predictive Value of EGFR-PI3K-AKT-mTOR-Pathway Inhibitor Biomarkers for Head and Neck Squamous Cell Carcinoma: A Systematic Review. W. W. B. de Kort, et al. Mol Diagn Ther. 2021;25(2):123-136. PMC7956931, Fig. 2
Pathway figure: Simplified overview of EGFR pathway, with numbers of studies included per EGFR pathway inhibitor target
